Regulon: CcpB regulon
Species: Streptococcus dysgalactiae subsp. equisimilis GGS_124
Database: RegPrecise 3
Biological process: Sugar utilization
Regulator family: LacI
Regulator locus tag: SDEG_0462
Regulog: CcpB - Streptococcaceae
Regulator type: Transcription factor
Regulation mode: repressor
Size: 2 genes in 1 operons
Method: comparative genomics reconstruction; positions are relative to the first gene's start codon

Regulated operons:
Operon ywbB-ccpB
  Site: ATGGAACGCGTTCCAT at -56 (score 6.6)
  ywbB (SDEG_0463): Predicted sugar phosphate hydrolase, HAD superfamily
  ccpB (SDEG_0462): Sugar utilization transcriptional regulator CcpB, LacI family
